TACC2 (transforming, acidic coiled-coil containing protein 2)
Signalling relations curated in SPIKE. Organism: Homo sapiens.

- Member of: centromere-kinetochore (complex)
- Upstream: TTK activates (+) TACC2 by phosphorylation [Dou 2004, PMID 15304323]
- Interacts with: HMG20B (IP) [PMID 16169070]; TTK [PMID 15304323]